Text mining of the figure suggests these Homo sapiens genes: HIF1A, HIF3A, ARNT, EPAS1, ARNT2, EGLN1, VHL, VEGFD, VEGFB, PGF, VEGFA, VEGFC

Caption: hypoxia-inducible factor 1 (HIF-1) pathway at the normal oxygen concentrations and under hypoxic conditions.
Paper: Interaction between Immunotherapy and Antiangiogenic Therapy for Cancer. Koichi Furukawa, et al. Molecules. 2020 Sep;25(17):3900. PMC7504110, F1
Pathway figure: hypoxia-inducible factor 1 (HIF-1) pathway at the normal oxygen concentrations and under hypoxic conditions
